OptFlux repository model iCAC490: terpenoid backbone biosynthesis
Organism: Clostridium acetobutylicum ATCC 824
6 reactions and 3 genes.

reaction | equation | compartment | EC | gene rule | PMID
(E)-4-hydroxy-3-methylbut-2-en-1-yl-diphosphate:oxidized ferredoxin | 1.72 H+ + Reduced ferredoxin + 2-C-Methyl-D-erythritol 2,4-cyclodiphosphate -> H2O + Oxidized ferredoxin + 1-Hydroxy-2-methyl-2-butenyl 4-diphosphate | cytoplasm | 1.17.7.1 | CAC1797 | -
dimethyallyl diphosphate:NADP+ oxidoreductase | NADPH + H+ + 1-Hydroxy-2-methyl-2-butenyl 4-diphosphate -> H2O + NADP+ + Dimethylallyl diphosphate | cytoplasm | 1.17.1.2 | CAC1847 | -
isopentenyl-diphosphate:NAD+ oxidoreductase | NADH + H+ + 1-Hydroxy-2-methyl-2-butenyl 4-diphosphate -> H2O + NAD+ + Isopentenyl diphosphate | cytoplasm | 1.17.1.2 | CAC1847 | -
Farnesyl diphosphate:Isopentenyl diphosphate farnesyl cistransferase | Isopentenyl diphosphate + trans,trans-Farnesyl diphosphate <-> Diphosphate + 0.37 H+ + trans,trans,cis-Geranylgeranyl diphosphate | cytoplasm | 2.5.1.31, 2.5.1.- | Unassigned | -
(2E,6E)-farnesyl-diphosphate:isopentenyl-diphosphate cistransferase | 7 Isopentenyl diphosphate + trans,trans,cis-Geranylgeranyl diphosphate <-> 7 Diphosphate + 2.6 H+ + di-trans,poly-cis-Undecaprenyl diphosphate | cytoplasm | 2.5.1.31 | Unassigned | -
NaN | NADH + H+ + 1-Hydroxy-2-methyl-2-butenyl 4-diphosphate -> H2O + NAD+ + Dimethylallyl diphosphate | cytoplasm | 1.17.1.2 | CAC1847 | -